Equation: O-acetyl-15alpha-stemmadenine + O2 = precondylocarpine acetate + H2O2
Left side:
- O-acetyl-15alpha-stemmadenine [O-acetyl-15α-stemmadenine(1+)]: CHEBI:142673; formula C23H29N2O4, charge 1; SMILES C/C=C1/C[NH+]2CCc3c([nH]c4ccccc34)[C@@](COC(C)=O)(C(=O)OC)[C@H]1CC2
- O2 [dioxygen]: CHEBI:15379; formula O2, charge 0; SMILES O=O
Right side:
- precondylocarpine acetate: CHEBI:142769; formula C23H27N2O4, charge 1; SMILES C/C=C1/C=[N+]2CCc3c([nH]c4ccccc34)[C@@](COC(C)=O)(C(=O)OC)[C@H]1CC2
- H2O2 [hydrogen peroxide]: CHEBI:16240; formula H2O2, charge 0; SMILES OO
Reaction SMILES (left to right): [H][C@@]12CC[NH+](CC/C3=C(\NC4=C3C=CC=C4)[C@@]1(COC(C)=O)C(=O)OC)C/C2=C/C.O=O>>[H][C@]12CC[N+](=C/C1=C/C)CC/C1=C(\NC3=C1C=CC=C3)[C@@]2(COC(C)=O)C(=O)OC.[H]OO[H]
Status: approved, chemically balanced.

Enzymes curated in Swiss-Prot (4 proteins, 2 organisms):
- Catharanthus roseus (Madagascar periwinkle) (Vinca rosea): ASO (A0A2S1XB67; physiological direction left-to-right; experimental; PMID:29724909, PMID:30256480)
- Tabernanthe iboga (Iboga): PAS1 (A0A5B8X6A1; physiological direction left-to-right; experimental; PMID:31364847); PAS2 (A0A5B8X7E6; physiological direction left-to-right; experimental; PMID:31364847); PAS3 (A0A5B8XB28; physiological direction left-to-right; experimental; PMID:31364847)

Literature: PMID:29724909, PMID:30256480, PMID:29511102

Enzyme classification: EC 1.21.3.11, precondylocarpine acetate synthase
Cross-references: MetaCyc RXN-19972; KEGG R13344
Rhea entry RHEA:58572.
